fatty acid synthase subunit alpha, fungi type
KEGG ortholog K00667
Symbol: FAS2
EC: 2.3.1.86

[Reactions catalysed]
Acetyl-[acyl-carrier protein] + Malonyl-[acyl-carrier protein] <=> Acetoacetyl-[acp] + CO2 + Acyl-carrier protein (R04355)
(3R)-3-Hydroxybutanoyl-[acyl-carrier protein] + NADP+ <=> Acetoacetyl-[acp] + NADPH + H+ (R04533)
(3R)-3-Hydroxydecanoyl-[acyl-carrier protein] + NADP+ <=> 3-Oxodecanoyl-[acp] + NADPH (R04534)
(3R)-3-Hydroxyoctanoyl-[acyl-carrier protein] + NADP+ <=> 3-Oxooctanoyl-[acp] + NADPH + H+ (R04536)
(3R)-3-Hydroxypalmitoyl-[acyl-carrier protein] + NADP+ <=> 3-Oxohexadecanoyl-[acp] + NADPH + H+ (R04543)
(3R)-3-Hydroxytetradecanoyl-[acyl-carrier protein] + NADP+ <=> 3-Oxotetradecanoyl-[acp] + NADPH + H+ (R04566)
Dodecanoyl-[acyl-carrier protein] + Malonyl-[acyl-carrier protein] <=> 3-Oxotetradecanoyl-[acp] + CO2 + Acyl-carrier protein (R04726)
Butyryl-[acp] + Malonyl-[acyl-carrier protein] <=> 3-Oxohexanoyl-[acp] + CO2 + Acyl-carrier protein (R04952)
(3R)-3-Hydroxyhexanoyl-[acyl-carrier protein] + NADP+ <=> 3-Oxohexanoyl-[acp] + NADPH + H+ (R04953)
Hexanoyl-[acp] + Malonyl-[acyl-carrier protein] <=> 3-Oxooctanoyl-[acp] + CO2 + Acyl-carrier protein (R04957)
Octanoyl-[acp] + Malonyl-[acyl-carrier protein] <=> 3-Oxodecanoyl-[acp] + CO2 + Acyl-carrier protein (R04960)
Decanoyl-[acp] + Malonyl-[acyl-carrier protein] <=> 3-Oxododecanoyl-[acp] + CO2 + Acyl-carrier protein (R04963)
(3R)-3-Hydroxydodecanoyl-[acyl-carrier protein] + NADP+ <=> 3-Oxododecanoyl-[acp] + NADPH + H+ (R04964)
Tetradecanoyl-[acp] + Malonyl-[acyl-carrier protein] <=> 3-Oxohexadecanoyl-[acp] + CO2 + Acyl-carrier protein (R04968)
Acetyl-CoA + n Malonyl-CoA + 2n NADPH + 4n H+ <=> Long-chain acyl-CoA + n CoA + n CO2 + 2n NADP+ + n H2O (R05190)

[Pathways]
Fatty acid biosynthesis (map00061)
Metabolic pathways (map01100)
Fatty acid metabolism (map01212)

[Modules]
Fatty acid biosynthesis, initiation (M00082)
Fatty acid biosynthesis, elongation (M00083)

[Functional classification]
KEGG Orthology (KO) > Brite Hierarchies > Protein families: metabolism > Lipid biosynthesis proteins
Enzymes > 2. Transferases > 2.3  Acyltransferases > 2.3.1  Transferring groups other than aminoacyl groups > 2.3.1.86  fatty-acyl-CoA synthase system
Lipid biosynthesis proteins > Fatty acid synthase > Yeast type

[Genes in model organisms]
Saccharomyces cerevisiae (budding yeast): FAS2
Schizosaccharomyces pombe (fission yeast): fas2

[Cross-references]
GO: 0004321

[References]
Mohamed AH et al. Primary structure of the multifunctional alpha subunit protein of yeast fatty acid synthase derived from FAS2 gene sequence. J Biol Chem 263:12315-25 (1988) PMID:2900835
